Pentose phosphate pathway in Proteus mirabilis (strain HI4320)

Class: Carbohydrate degradation

Sub-pathway: D-ribose 5-phosphate from D-ribulose 5-phosphate (non-oxidative stage)
Step 1 of 1: Ribose-5-phosphate isomerase A, gene rpiA (PMI2032), UniProt B4F0Q0, EC 5.3.1.6
  aldehydo-D-ribose 5-phosphate = D-ribulose 5-phosphate [RHEA:14657]
  Evidence for the pathway: by sequence model

Sub-pathway: D-glyceraldehyde 3-phosphate and beta-D-fructose 6-phosphate from D-ribose 5-phosphate and D-xylulose 5-phosphate (non-oxidative stage)
Step 2 of 3: Transaldolase, gene tal (PMI0006), UniProt B4F2V2, EC 2.2.1.2
  D-sedoheptulose 7-phosphate + D-glyceraldehyde 3-phosphate = D-erythrose 4-phosphate + beta-D-fructose 6-phosphate [RHEA:17053]
  Location: Cytoplasm
  Evidence for the pathway: by sequence model
